isoamylase (EC 3.2.1.68): catalytic mechanism

Isoamylase (glycogen 6-glucanohydrolase, EC 3.2.1.68) is one of the starch-debranching enzymes that catalyses the hydrolysis of alpha-1,6-glucosidic linkages specific in alpha-glucans such as amylopectin or glycogen. Belongs to Glycoside Hydrolase Family 13.
Reference protein: Isoamylase, iam (P10342) of Pseudomonas amyloderamosa
Reaction: water (CHEBI:15377) + isomaltose (CHEBI:28189) => alpha-D-glucose (CHEBI:17925) + D-glucopyranose (CHEBI:4167)

Mechanism proposal 1 (rating 3 of 3): Asp375 initiates a nucleophilic attack on the substrate, eliminating one of the products. A water molecule is then activated by Glu435 and attacks the enzyme-substrate complex, eliminating the second product and regenerating the enzyme active site.
Step 1. 
References: Three-dimensional structure of Pseudomonas isoamylase at 2.2 Å resolution 1 1Edited by R. Huber (PMID:9719642); The X-ray Crystallographic Structure ofEscherichia coli Branching Enzyme (PMID:12196524); Crystal structure of the branching enzyme I (BEI) from Oryza sativa L with implications for catalysis and substrate binding (PMID:21493662)

Catalytic residues:
- Asn258 (Asn232 in PDB 1bf2 chain A, CATH 3.20.20.80): metal ligand
- Glu255 (Glu229 in PDB 1bf2 chain A, CATH 3.20.20.80): metal ligand
- Thr256 (Thr230 in PDB 1bf2 chain A, CATH 3.20.20.80), main-C: metal ligand
- Asp285 (Asp259 in PDB 1bf2 chain A, CATH 3.20.20.80): metal ligand
- Asp401 (Asp375 in PDB 1bf2 chain A, CATH 3.20.20.80): covalent catalysis
- Glu461 (Glu435 in PDB 1bf2 chain A, CATH 3.20.20.80): proton shuttle (general acid/base)
- Asp536 (Asp510 in PDB 1bf2 chain A, CATH 3.20.20.80): transition state stabiliser
- Asp154 (Asp128 in PDB 1bf2 chain A, CATH 2.60.40.10): metal ligand
